RHEA:84031: N-(N-methyl)formimidoyl-L-glutamate + H2O = N-methylformamide + L-glutamate

Left side:
- N-(N-methyl)formimidoyl-L-glutamate [N-(N-methyl)formimidoyl-L-glutamate(1−)]: CHEBI:233518; formula C7H11N2O4, charge -1; SMILES C/[NH+]=C/N[C@@H](CCC(=O)[O-])C(=O)[O-]
- H2O [water]: CHEBI:15377; formula H2O, charge 0; SMILES O
Right side:
- N-methylformamide: CHEBI:7438; formula C2H5NO, charge 0; SMILES CNC=O
- L-glutamate [L-glutamate(1−)]: CHEBI:29985; formula C5H8NO4, charge -1; SMILES [NH3+][C@@H](CCC(=O)[O-])C(=O)[O-]
Reaction SMILES (left to right): [H]/C(N[C@@H](CCC(=O)[O-])C(=O)[O-])=[NH+]\C.[H]O[H]>>[H]C(=O)NC.[NH3+][C@@H](CCC(=O)[O-])C(=O)[O-]
Status: approved, chemically balanced.

Enzymes curated in Swiss-Prot (1 proteins, 1 organisms):
- Siminovitchia terrae (Bacillus terrae): D5F11_003085, Methylformimidoylglutamase (A0A429XDI3; physiological direction left-to-right; experimental; PMID:35758414)

Literature: PMID:35758414
